Reaction: H+ + NADPH + 2-Amino-4-hydroxy-6,7-dimethyldihydropteridine <-> NADP+ + 2-Amino-4-hydroxy-6,7-dimethyltetrahydropteridine (SABIO-RK)

Homo sapiens: 6,7-dihydropteridine reductase (EC 1.5.1.34), QDPR (P09417). Source: Isolation and characterization of dihydropteridine reductase from human liver (PMID 7317032).
  2-Amino-4-hydroxy-6,7-dimethyldihydropteridine + H+ + NADPH => NADP+ + 2-Amino-4-hydroxy-6,7-dimethyltetrahydropteridine; tissue liver; rate law Michaelis-Menten; pH 7.2, 37 °C; Km(NADPH) 0.00077 M, Vmax 0.005267 mol s^-1 g^-1, concentration(2-Amino-4-hydroxy-6,7-dimethyldihydropteridine) 7.5e-05 M